Organism: Homo sapiens

Steps, following the curated links (steps without a link are placed after those that make their inputs):

(1) ULK3:SUFU dissociates
Equation: ULK3:SUFU → ULK3 + SUFU
Location: ciliary tip
ULK3 is a serine-threonine kinase that was identified as a positive regulator of Hh signaling that regulates GLI activity by phosphorylating the full-length form (Maloverjan et al, 2010a). In the absence of Hh ligand, ULK3 forms a complex with SUFU that restricts its kinase activity (Maloverjan et al, 2010b). Upon Hh stimulation, the ULK3:SUFU complex dissociates, allowing ULK3 to phosphorylate the full-length GLI proteins and promoting their activation and nuclear localization (Maloverjan et al, 2010a; Maloverjan et al, 2010b). ULK3 is related by sequence to the vertebrate kinase STK36, homologue to Drosophila Fused (Fu). While Fu plays a critical role in propagating Hh signal and is part of the Hedgehog signaling complex (HSC), STK36 is not required for Hh signaling in vertebrate cells but instead contributes to the formation of motile cilia (Wilson et al, 2009; reviewed in Briscoe and Therond, 2013; Maloverjan and Piirsoo, 2012).
Where:
  ULK3:SUFU = complex of ULK3, SUFU
Evidence (PubMed): 22391301, 19305393, 20643644, 19878745, 23719536
Leads to: step 5

(2) GLI proteins bind SUFU
Equation: GLI1,2,3 + SUFU → GLI:SUFU
Location: cytosol
Vertebrate SUFU plays a critical role in the negative regulation of Hh signaling in the absence of ligand. Disruption of SUFU causes constitutive activation of the pathway, and is associated with the development of medulloblastoma in humans (Cooper et al, 2005; Svard et al, 2006; Taylor et al, 2002; Pastorino et al, 2009). SUFU binds directly to all three GLI proteins (Pearse et al, 1999; Stone et al, 1999; Jia et al, 2009; Svard et al, 2006). Formation of a SUFU:GLI complex is required for the processing of GLI3 to the GLI3R repressor form, and the processing depends on transit through the primary cilia (Kise et al, 2009; Humke et al, 2010; Huangfu and Anderson, 2005). Despite this, primary cilia are not required for SUFU to inhibit GLI activity; SUFU may also serve in a cilia-independent manner to sequester the full-length protein in the cytoplasm in the absence of Hh signal (Chen et al, 2009; Humke et al, 2010; Jia et al, 2009; Tukachinsky et al, 2010). After processing, GLI3R dissociates from SUFU and its activity is SUFU-independent (Humke et al, 2010; Tukachinsky et al, 2010). Nuclear SUFU may also play a direct role as a transcriptional co-repressor through interaction with the N-terminal DNA-binding domain of GLI proteins, though this remains to be fully elaborated (Monnier et al, 1998; Pearse et al, 1999; Cheng and Bishop, 2002; Paces-Fessy et al, 2004; Dunaeva et al, 2003; Szczepny et al, 2014).
Where:
  GLI1,2,3 = any of GLI1, GLI2, Gli3
  GLI:SUFU = complex of GLI1,2,3, SUFU
Evidence (PubMed): 14611647, 11960000, 12426310, 10564661, 16155214, 12068298, 16061793, 19533801, 19684112, 19622347, 20956384, 19371734, 10433824, 16459298, 20360384, 24854174, 9601642
Follows, from another pathway: Expression of GLI1 is repressed by GLI3R in the absence of Hh signaling; Expression of GLI2 is repressed by GLI3R in the absence of Hh signaling
Leads to: step 3

(3) GLI:SUFU translocates to the ciliary tip in response to Hh signaling
Equation: GLI:SUFU [cytosol] → GLI:SUFU [ciliary tip]
Activated by: KIF7 [ciliary tip]
Activation of the Hh pathway causes the GLI:SUFU complex to concentrate in the primary cilium (Humke et al, 2010; Tukachinsky et al, 2010; Kim et al, 2009). The net movement of the GLI:SUFU complex into the cilium occurs downstream of SMO phosphorylation and activation, and requires the Cos2 homologue KIF7, but how the signal is transmitted from the SMO:EVC complex is not clear (Chen et al, 2009; Chen et al, 2010; Pusapati et al, 2013; Endoh-Yamagami et al, 2009; Liem et al, 2009; Cheung et al, 2009). SUFU appears to be a major regulator of the ratio of full length:repressor forms of GLI proteins in vertebrate cells, and the GLI:SUFU interaction is required for the production of GLIR. Dissociation of the GLI:SUFU complex after ligand stimulation diverts GLI from the degradation pathway and allows the full-length form to be activated (Humke et al, 2010; Tukachinsky et al, 2010; Pan et al, 2006; Kim et al, 209; Wen et al, 2010; Chen et al, 2009; reviewed in Briscoe and Therond, 2013). This represents another major point of divergence between the fly and the vertebrate Hh pathways. In Drosophila, absence of SUFU has no effect on Hh signaling, and the scaffolding protein Cos2 may play the key inhibitory role (Varjosalo et al, 2006; reviewed in Briscoe and Therond, 2013).
Evidence (PubMed): 16611981, 16459297, 19549984, 21695114, 23719536, 19684112, 19666503, 20956384, 20360384, 19592253, 19996169, 24582806, 20154143, 20844016
Leads to: step 4

(4) GLI:SUFU dissociates
Equation: GLI:SUFU → GLI1,2,3 + SUFU
Location: ciliary tip
Activated by: p6S, T-SMO dimer:EVC2:EVC [ciliary membrane]
Hh signaling promotes the dissociation of the GLI:SUFU complex in the cilium downstream of SMO activation (Humke et al, 2010; Tukachinsky et al, 2010). This appears to divert the transcription factors away from the partial processing/degradation pathway and allow the full-length forms to translocate to the nucleus where they are converted to labile transcriptional activators (Humke et al, 2010; Tukachinsky et al, 2010; Pan et al, 2006; Kim et al, 2009). How the Hh signal is transmited from SMO to promote the dissociation of the GLI:SUFU complex is not clear, however it may involve changes in PKA activity as a result of lowered cAMP levels upon pathway stimulation. (Tukachinsky et al, 2010; Wen et al, 2010; Tuson et al, 2011; Barzi et al, 2010; reviewed in Briscoe and Therond, 2013). GPR161, which localizes to the cilium in a TULP3-dependent manner and which increases cAMP levels in the absence of ligand, is cleared from the cilium upon pathway activation, and deletion of GPR161 increases Hh-dependent signaling (Mukhopadhyay et al, 2010; Mukhopadhyay et al, 2013). These data suggest that removal of ciliary GPR161 upon Hh stimulation may contribute to pathway activity by downregulating PKA activity through cAMP levels (reviewed in Mukhopadhyay and Rohatgi, 2014).
Where:
  p6S, T-SMO dimer:EVC2:EVC = complex of p6S, T-SMO dimer, EVC2:EVC
  p6S, T-SMO dimer = complex of 2 pS588, S590, T593, S595, S611, S615, S616-SMO
  pS588, S590, T593, S595, S611, S615, S616-SMO: with O-phospho-L-serine at 588, O-phospho-L-serine at 590, O-phospho-L-threonine at 593, O-phospho-L-serine at 595, O-phospho-L-serine at 611, O-phospho-L-serine at 615, O-phospho-L-serine at 616
  EVC2:EVC = complex of EVC, EVC2
Evidence (PubMed): 20956384, 16611981, 20016067, 20360384, 23332756, 19996169, 24845016, 20889716, 20154143, 22007132, 23719536
Leads to: step 5

(5) ULK3 phosphorylates GLI
Equation: ATP [cilium] + GLI1,2,3 [ciliary tip] → ADP [cilium] + p-GLI1,2,3 [ciliary tip]
Catalyst: ULK3 [ciliary tip], protein serine/threonine kinase activity (EC 2.7.11.-)
Dissociation from SUFU allows the STK36/dFu homologue ULK3 to phosphorylate full-length GLI proteins. Phosphorylation promotes the nuclear translocation of the proteins and stimulates the transcription factor activity as assessed by a GLI-responsive reporter gene. In vitro, ULK3 phosphorylates GLI2 with the highest efficiency, but the kinase is also able to phosphorylate GLI1 and GLI3 (Maloverjan et al, 2010a; Maloverjan et al, 2010b). ULK3 is only one of a number of kinases that have been implicated in the regulation of GLI proteins in response to pathway stimulation, and how all the putative regulators interact to control GLI transcriptional activity remains to be elucidated (Evangelista et al, 2008; Mao et al, 2002; Varjosalo et al, 2008; reviewed in Marjosalo and Piirsoo, 2012).
Where:
  p-GLI1,2,3 = any of p-GLI2, p-GLI1, p-GLI3
  p-GLI2: with phosphorylated residue
  p-GLI1: with phosphorylated residue
  p-GLI3: with phosphorylated residue
Evidence (PubMed): 18455992, 22391301, 18827223, 12050670, 12138125, 20643644, 19878745
Leads to: step 6

(6) GLI translocates to the nucleus
Equation: p-GLI1,2,3 [ciliary tip] → p-GLI1,2,3 [nucleoplasm]
Activation of SMO downstream of Hh ligand binding results in the dissociation of the SUFU:GLI complex and the translocation of the full-length GLI proteins to the nucleus where it is converted to a short-lived transcriptionally active form (Pan et al, 2006; Kim et al, 2009; Wen et al, 2010; Humke et al, 2010; Tukachinsky et al, 2010; reviewed in Briscoe and Therond, 2013).
Evidence (PubMed): 20956384, 16611981, 20360384, 19996169, 20154143, 23719536
Leads to: step 7

(7) GLI proteins are phosphorylated
Equation: p-GLI1,2,3 + ATP → ADP + 2p-GLI1,2,3
Location: nucleoplasm
Catalyst: unknown kinase, protein serine/threonine kinase activity (EC 2.7.11.-)
Hh signaling induces phosphorylation of full-length GLI that coincides with its nuclear localization and transcription factor activity (Humke et al, 2010; reviewed in Hui and Angers, 2011). Although this is depicted as occuring in the nucleus, the identity and location of the kinase(s) is not definitively known, nor is the ordering of the phosphorylation and translocation events (Wen et al, 2010; Humke et al, 2010; reviewed in Hui and Angers, 2011). Both cytoplasmic/ciliary and nuclear full-length GLI proteins are likely subject to phosphorylation, and the interaction between the numerous regulatory events is not clear. CDC2L1 was identified as a kinase that positively regulates Hh pathway activity, and it was shown to bind SUFU and promote the dissociation of the GLI1:SUFU complex in a kinase-dependent manner in mouse, but it has not been implicated in the phosphorylation of the GLI transcription factors themselves (Evangelista et al, 2008). ULK3 is another kinase that positively regulates Hh signaling and has been proposed to phosphorylate GLI proteins to promote their transcriptional activity (Maloverjan et al, 2010a; Maloverjan et al, 2010b; reviewed in Maloverjan and Piirsoo, 2012). DYRK family kinases are also implicated in the post-transcriptional regulation of the GLI proteins in both a positive and a negative manner (Mao et al, 2002; Lauth et al, 2010; Varjosalo et al, 2008).
Once in the nucleus, phosphorylated GLI transcription factors bind to promoters of Hh-responsive genes such as PTCH1, PTCH2, GLI1 and HHIP to activate transcription (Vokes et al, 2007; Vokes et al 2007; Lee et al, 2010; reviewed in Briscoe and Therond, 2013). The full-length transcriptionally active GLI proteins are labile and subject to SPOP-dependent proteolysis (Chen et al, 2009; Zhang et al, 2009; Wen et al, 2010).
Where:
  2p-GLI1,2,3 = any of 2p-GLI1, 2p-GLI2, 2p-GLI3
  2p-GLI1: with 2 x phosphorylated residue
  2p-GLI2: with 2 x phosphorylated residue
  2p-GLI3: with 2 x phosphorylated residue
Evidence (PubMed): 18827223, 18832070, 20512148, 19878745, 17442700, 21801010, 19684112, 18455992, 22391301, 20360384, 12138125, 19955409, 20643644, 20154143, 20460306
Leads to: step 8, step 11
Leads on, in another pathway, to: RUNX2 binds GLI2; GLI proteins bind PTCH1 gene; GLI1 binds HHIP gene, PTCH2 gene and BOC gene promoters; GLI proteins bind GLI1 gene

(8) phosphorylated GLI proteins bind SPOP:CUL3:RBX1
Equation: SPOP:CUL3:RBX1 + 2p-GLI2,3 → 2p-GLI:SPOP:CUL3:RBX1
Location: nucleoplasm
Activated by: DZIP1
Full-length GLI proteins are labile transcription factors that are rapidly degraded after ubiquitination by the SPOP:CUL3:RBX1 E3 ligase (Ohlmeyer et al, 1998; Humke et al, 2010; Tukachinsky et al, 2010; Chen et al, 2009; Zhang et al, 2009; Wen et al, 2010). SPOP (Speckle-type POZ protein) is the vertebrate homologue of Drosophila Hib/Roadkill, which was identified as a negative regulator of Hh signaling (Ohlmeyer et al, 1998; Zhang et al, 2006; Kent et al, 2006). SPOP/Hib proteins contain BTB and MATH domains and function as the substrate-binding component of the E3 ligase complex, where they promote oligomerization (Zhang et al, 2009; Furukawa et al, 2003; Zhuang et al, 2009). SPOP has been shown to bind to GLI2 and GLI3 through multiple serine and threonine rich motifs in the transcription factors, but direct binding to GLI1 has not been demonstrated (Cheng et al, 2009; Zhang et al, 2009).
The stability of SPOP itself is regulated in an unknown manner by DZIP1, a regulator of Hh signaling best characterized in zebrafish for its positive role in promoting ciliogenesis (Sekimizu et al, 2004; Wolff et al, 2004; Glazer et al, 2010; Kim et al, 2010; Tay et al, 2010; Wang et al, 2013). More recently, DZIP1 has also been shown to act as a negative regulator of Hh signaling by preventing the ubiquitin- and proteasome-dependent degradation of SPOP, and in this way increasing the turnover of activated GLI proteins (Jin et al, 2011; Schwend et al, 2013).
Where:
  SPOP:CUL3:RBX1 = complex of 2 RBX1, SPOP dimer, 2 CUL3
  SPOP dimer = any of SPOP dimer, SPOP:SPOPL
  SPOP:SPOPL = complex of SPOP, SPOPL
  2p-GLI2,3 = any of 2p-GLI2, 2p-GLI3
  2p-GLI:SPOP:CUL3:RBX1 = complex of SPOP:CUL3:RBX1, 2p-GLI2,3
Evidence (PubMed): 19818708, 23955340, 9874371, 14528312, 16651542, 21878643, 19684112, 24072710, 20956384, 20014402, 20487519, 20360384, 19852954, 19955409, 15198976, 20154143, 16740475, 15115751
Leads to: step 9

(9) SPOP:CUL3:RBX1 ubiquitinates GLI2,3
Equation: 2p-GLI:SPOP:CUL3:RBX1 + Ubiquitin → ub-2p-GLI2,3:SPOP:CUL3:RBX1
Location: nucleoplasm
Catalyst: 2p-GLI:SPOP:CUL3:RBX1, ubiquitin protein ligase activity (active unit: RBX1) (EC 2.3.2.-)
The transcriptional activity of full-length activated Ci/GLI proteins is restricted by their rapid ubiquitin-mediated degradation after initiation of Hh signaling (Ohlmeyer et al, 1998; Humke et al, 2010; Tukachinsky et al, 2010; Wen et al, 2010). Ubiquitination of Ci, GLI2 and GLI3 is mediated by the E3 ligase complex SPOP:CUL3:RBX1, which ubiquitinates the transcription factors in a Hh-dependent manner (Zhang et al, 2006; Kent et al, 2006; Zhang et al, 2009; Chen et al, 2009).
Where:
  Ubiquitin = any of RPS27A(1-76), UBA52(1-76), UBB(1-76), UBB(77-152), UBB(153-228), UBC(1-76), UBC(77-152), UBC(153-228), UBC(229-304), UBC(305-380), UBC(381-456), UBC(457-532), UBC(533-608), UBC(609-684)
  ub-2p-GLI2,3:SPOP:CUL3:RBX1 = complex of ub-2p-GLI2,3, SPOP:CUL3:RBX1
  ub-2p-GLI2,3 = any of ub-2p-GLI2, ub-2p-GLI3
  ub-2p-GLI2: with 2 x phosphorylated residue, ubiquitinylated lysine
  ub-2p-GLI3: with 2 x phosphorylated residue, ubiquitinylated lysine
Evidence (PubMed): 20956384, 20360384, 9874371, 16651542, 19955409, 20154143, 16740475, 19684112
Leads to: step 10

(10) GLI2,3 are degraded by the proteasome
Equation: ub-2p-GLI2,3:SPOP:CUL3:RBX1 → SPOP:CUL3:RBX1 + Ubiquitin
Location: nucleoplasm
Catalyst: 26S proteasome, endopeptidase activity
SPOP:CUL3:RBX1-mediated ubiquitination of the transcriptionally active GLI proteins attenuates Hh-dependent signaling by promoting their degradation by the proteasome (Zhang et al, 2009; Chen et al, 2009; Humke et al, 2010; Tukachinsky et al, 2010; Wen et al, 2010).
Where:
  26S proteasome = complex of 20S CP, 19S regulatory particle
  20S CP = complex of 2 20S CP outer ring, 2 20S CP inner ring
  20S CP outer ring = complex of PSMA4, PSMA2, PSMA6, PSMA7, PSMA1, PSMA3, PSMA5
  20S CP inner ring = complex of PSMB6, PSMB2, PSMB5, PSMB3, PSMB1, PSMB7, PSMB4
  19S regulatory particle = complex of 19S RP base, 19S RP lid
  19S RP base = complex of PSMC2:PSMC1:PSMD2, PSMD1, RPT3:RPT6, RPT5:RPT4, ADRM1
  PSMC2:PSMC1:PSMD2 = complex of PSMD2, RPT1:RPT2
  RPT1:RPT2 = complex of PSMC1, PSMC2
  RPT3:RPT6 = complex of PSMC5, PSMC4
  RPT5:RPT4 = complex of PSMC6, PSMC3
  19S RP lid = complex of PSMD8, LP2
  LP2 = complex of 19S RP LP3, 19S RP Lid Module 1
  19S RP LP3 = complex of SEM1, PSMD3, PSMD6
  19S RP Lid Module 1 = complex of RPN8:RPN5:RPN9:RPN11, PSMD11
  RPN8:RPN5:RPN9:RPN11 = complex of PSMD7, PSMD13, PSMD12, PSMD14
Evidence (PubMed): 20956384, 20360384, 19955409, 20154143, 19684112

(11) GLI proteins bind CDC73
Equation: 2p-GLI1,2,3 + CDC73 → CDC73:2p-GLI
Location: nucleoplasm
Each of the GLI proteins can form a complex in the nucleus with CDC73, also known as Parafibromin, a component of the PAF complex (Mosimann et al, 2009). PAF1 is a conserved protein complex that affects aspects of RNA polymerase II transcription including histone modification, transcription elongation and RNA 3' end formation, among others. In humans, the PAF1 complex consists of CDC73, PAF1, LEO1, CTR9, RTF1 and WDR61 (reviewed in Tomson and Arndt, 2013). Knockdown of CDC73 in mammalian cell culture compromises GLI1- and GLI2-dependent transcriptional activation and has been shown to abrogate expression of endogenous targets in Drosophila. CDC73 interacts with the GLI proteins through the SUFU-interacting domain in region 1 of the N-terminal (Mosimann et al, 2009). Direct binding of a CDC73:GLI complex on an endogenous human target gene has not yet been demonstrated.
Where:
  CDC73:2p-GLI = complex of 2p-GLI1,2,3, CDC73
Evidence (PubMed): 19368795, 22982193

(12) NUMB binds ITCH
Equation: ITCH [cytosol] + NUMB [plasma membrane] → NUMB:ITCH [cytosol]
NUMB is a negative regulator of Hh signaling that acts by promoting the ITCH-dependent ubiquitination of GLI1. ITCH is an E3 ligase that is kept in an inactive conformation by an intramolecular interaction between the HECT domain and a WW motif. Binding of the adaptor protein NUMB to the WW region of ITCH displaces the HECT domain and promotes the catalytic activity of the E3 ligase (di Marcotullio et al, 2006; 2011).
Where:
  NUMB:ITCH = complex of ITCH, NUMB
Evidence (PubMed): 17115028, 20818436
Leads to: step 13
Leads on, in another pathway, to: NUMB:ITCH bind and ubiquitnate GLI1

(13) NUMB:ITCH binds GLI1
Equation: NUMB:ITCH + GLI1 → GLI1:NUMB:ITCH
Location: cytosol
GLI1 is recruited to the NUMB:ITCH complex through a direct interaction with both proteins. Once recruited, GLI1 is ubiquitinated by ITCH and subsequently degraded by the proteasome. ITCH-mediated degradation of GLI1 does not depend on the Dc or Dn degrons required for interaction with beta-TrCP, but instead relies on a novel PPXYs/pSP degron of GLI1 (di Marcotullio et al, 2006, 2011; Huntzicker et al, 2006).
Where:
  GLI1:NUMB:ITCH = complex of NUMB:ITCH, GLI1
Evidence (PubMed): 17115028, 20818436, 16421275
Follows, from another pathway: Hh-dependent expression of GLI1 gene
Leads to: step 14

(14) NUMB:ITCH ubiquitinates GLI1
Equation: GLI1:NUMB:ITCH + ubiquitin → ub-GLI1:NUMB:ITCH
Location: cytosol
Catalyst: GLI1:NUMB:ITCH, ubiquitin protein ligase activity (active unit: ITCH) (EC 2.3.2.-)
GLI1 is ubiquitinated by ITCH and subsequently degraded by the proteasome. ITCH-mediated degradation of GLI1 does not depend on the Dc or Dn degrons required for interaction with beta-TrCP, but instead relies on a novel PPXYs/pSP degron of GLI1 (di Marcotullio et al, 2006, 2011; Huntzicker et al, 2006).
Where:
  ubiquitin = any of RPS27A(1-76), UBA52(1-76), UBB(1-76), UBB(77-152), UBB(153-228), UBC(1-76), UBC(77-152), UBC(153-228), UBC(229-304), UBC(305-380), UBC(381-456), UBC(457-532), UBC(533-608), UBC(609-684)
  ub-GLI1:NUMB:ITCH = complex of ub-GLI1, NUMB:ITCH
  ub-GLI1: with ubiquitinylated lysine
Evidence (PubMed): 17115028, 16421275, 20818436
Leads to: step 15

(15) ub-GLI is degraded by the proteasome
Equation: ub-GLI1:NUMB:ITCH → NUMB:ITCH + ubiquitin
Location: cytosol
Catalyst: 26S proteasome, endopeptidase activity
After NUMB:ITCH-mediated ubiquitination, GLI1 is degraded by the proteasome. This degradation limits the extent and duration of the response to Hh signaling (di Marcotullio et al, 2006; Huntzicker et al, 2006; di Marcotullio et al, 2011).
Evidence (PubMed): 17115028, 16421275, 20818436

(16) SMURF1/2 bind PTCH1
Equation: SMURF [cytosol] + PTCH1 [ciliary membrane] → PTCH1:SMURF [ciliary membrane]
Activated by: Hh-Npp [extracellular region]
Hh stimulation promotes PTCH1 clearance from the primary cilium to endocytic compartments (Rohatgi et al, 2007; reviewed in Nowaza et al, 2013). Receptor internalization is required for pathway activation, and additionally limits the duration and range of Hh signaling by sequestering the ligand inside the cell (Rohatgi et al, 2007; Incardona et al, 2000; Incardona et al, 2002; Denef et al, 2000; Huang et al, 2013; Yue et al, 2014). Upon Hh pathway activation, the E3 ligases SMURF1 and SMURF2 bind to two PPXY motifs in the C-terminal tail of PTCH1 to promote its ubiquination, endocytosis and degradation. In Drosophila, SMURF-mediated ubiquitination of PTCH is depends on an interaction between SMURF and activated SMO, but this does not appear to be true in vertebrates where PTCH1 turnover is SMO-independent (Yue et al, 2014; Huang et al, 2013; Lu et al, 2006). In flies, SMURF-dependent ubiquitination preferentially downregulates ligand-unbound receptor and is thus believed to regulate downstream signaling by altering the ratio of bound to unbound receptor on the cell surface; this aspect of PTCH1 downregulation has not been examined in detail in vertebrate cells (Huang et al, 2013; Casali and Struhl, 2004; Yue et al, 2014).
Where:
  SMURF = any of SMURF2, SMURF1
  PTCH1:SMURF = complex of SMURF, PTCH1
  Hh-Npp = any of SHH(34-?), DHH(23-?), IHH
Evidence (PubMed): 10966113, 17641202, 15300262, 11027307, 12123571, 24925320, 23725801, 16980583, 24302888
Leads to: step 17

(17) SMURF1/2 ubiquitinates PTCH1
Equation: PTCH1:SMURF [ciliary membrane] + ubiquitin [cytosol] → ub-PTCH1:SMURF [ciliary membrane]
Catalyst: PTCH1:SMURF [ciliary membrane], ubiquitin protein ligase activity (active unit: SMURF) (EC 2.3.2.-)
SMURF 1 and 2 are required in a redundant manner for the ligand-dependent ubiquitination of the C-terminal tail of PTCH. Ubiquitination is required for PTCH1 clearance from the primary cilium to endocytic compartments for degradation, allowing downstream pathway activation (Rohatgi et al, 2007; Yue et al, 2014; Huang et al, 2013).
Where:
  ub-PTCH1:SMURF = complex of SMURF, ub-PTCH1
  ub-PTCH1: with ubiquitinylated lysine
Evidence (PubMed): 17641202, 24925320, 24302888
Leads to: step 18

(18) SMURF1/2 dissociates from ub-PTCH1
Equation: ub-PTCH1:SMURF [ciliary membrane] → SMURF [cytosol] + ub-PTCH1 [ciliary membrane]
After ubiquitinating PTCH1, the SMURF E3 ligase presumably dissociates, although this has not been studied in detail (Huang et al, 2013; Yue et al, 2014).
Evidence (PubMed): 24925320, 24302888
Leads to: step 19

(19) PTCH is internalized
Equation: ub-PTCH1 [ciliary membrane] → ub-PTCH1 [endocytic vesicle membrane]
After SMURF-dependent ubiquitination, PTCH1 is internalized to endocytic vesicles for degradation (Rohatgi et al, 2007; Huang et al, 2013; Yue et al, 2014). PTCH1 and SMO show reciprocal changes in localization upon Hh pathway activation, with PTCH moving from the primary cilium to internal vesicles while SMO becomes enriched in the primary cilium after ligand binding (Denef et al, 2000; Rohatgi et al, 2007; Corbit et al, 2005; Kovacs et al, 2008; reviewed in Goetz and Anderson). In mice, internalization of PTCH1 appears to be independent of SMO, while in flies, activated SMO is required to promote the SMURF-dependent downregulation of PTCH (Yue et al, 2014; Huang et al, 2013).
Evidence (PubMed): 10966113, 17641202, 16136078, 24925320, 24302888, 18497258

(20) GPR161 is internalized
Equation: GPR161 [ciliary membrane] → GPR161 [endocytic vesicle membrane]
Hh signaling promotes the removal of the orphan G protein coupled receptor GPR161 from the cilium (Rohatgi et al, 2007). GPR161 is a negative regulator of Hh signaling that is recruited to the cilium through interaction with TULP3 (Mukhopadhyay et al, 2010; Mukhopadhyay et al, 2013). GPR161 thought to act by locally increasing the cAMP levels, promoting PKA activity and thereby favouring the production of the repressor form of the GLI proteins in the absence of Hh ligand. Consistent with this, deletion of GPR161 results in ectopic pathway activation (Mukhopadhyay et al, 2013). The decrease in PKA activity in the cilium after clearance of GPR161 from the ciliary membrane may contribute to the dissociation of the GLI:SUFU complex upon pathway activation, although this remains to formally demonstrated (Humke et al, 2010; Tukachinsky et al, 2010; reviewed in Mukhopadhyay et al, 2014).
Evidence (PubMed): 20956384, 23332756, 20360384, 17641202, 24845016, 20889716

Members (sub-pathways included) (73): ADRM1, ARRB1, ARRB2, BOC, CDC73, CDON, CSNK1A1, CUL3, DHH, DRC4, DZIP1, EFCAB7, EVC, EVC2, GAS1, GLI1, GLI2, GLI3, GPR161, GRK2, HHIP, IHH, IQCE, ITCH, KIF3A, KIF7, NUMB, PSMA1, PSMA2, PSMA3, PSMA4, PSMA5, PSMA6, PSMA7, PSMB1, PSMB2, PSMB3, PSMB4, PSMB5, PSMB6, PSMB7, PSMC1, PSMC2, PSMC3, PSMC4, PSMC5, PSMC6, PSMD1, PSMD11, PSMD12, PSMD13, PSMD14, PSMD2, PSMD3, PSMD6, PSMD7, PSMD8, PTCH1, PTCH2, RBX1, RPS27A, SEM1, SHH, SMO, SMURF1, SMURF2, SPOP, SPOPL, SUFU, UBA52, UBB, UBC, ULK3

Name of the pathway: Hedgehog 'on' state
Reactome R-HSA-5632684

Part of: Signaling by Hedgehog
Sub-pathways:
- GLI proteins bind promoters of Hh responsive genes to promote transcription
- Activation of SMO
- Ligand-receptor interactions

Hedgehog is a secreted morphogen that has evolutionarily conserved roles in body organization by regulating the activity of the Ci/Gli transcription factor family. In Drosophila in the absence of Hh signaling, full-length Ci is partially degraded by the proteasome to generate a truncated repressor form that translocates to the nucleus to represses Hh-responsive genes. Binding of Hh ligand to the Patched (PTC) receptor allows the 7-pass transmembrane protein Smoothened (SMO) to be activated in an unknown manner, disrupting the partial proteolysis of Ci and allowing the full length activator form to accumulate (reviewed in Ingham et al, 2011; Briscoe and Therond, 2013).
While many of the core components of Hh signaling are conserved from flies to humans, the pathways do show points of significant divergence. Notably, the human genome encodes three Ci homologues, GLI1, 2 and 3 that each play slightly different roles in regulating Hh responsive genes. GLI3 is the primary repressor of Hh signaling in vertebrates, and is converted to the truncated GLI3R repressor form in the absence of Hh. GLI2 is a potent activator of transcription in the presence of Hh but contributes only minimally to the repression function. While a minor fraction of GLI2 protein is processed into the repressor form in the absence of Hh, the majority is either fully degraded by the proteasome or sequestered in the full-length form in the cytosol by protein-protein interactions. GLI1 lacks the repression domain and appears to be an obligate transcriptional activator (reviewed in Briscoe and Therond, 2013).
Vertebrate but not fly Hh signaling also depends on the movement of pathway components through the primary cilium. The primary cilium is a non-motile microtubule based structure whose construction and maintenance depends on intraflagellar transport (IFT). Anterograde IFT moves molecules from the ciliary base along the axoneme to the ciliary tip in a manner that requires the microtubule-plus-end directed kinesin KIF3 motor complex and the IFT-B protein complex, while retrograde IFT back to the ciliary base depends on the minus-end directed dynein motor and the IFT-A complex. Genetic screens have identified a number of cilia-related proteins that are required both to maintain Hh in the 'off' state and to transduce the signal when the pathway is activated (reviewed in Hui and Angers, 2011; Goetz and Anderson, 2010).
Evidence (PubMed): 20395968, 21502959, 23719536, 21801010